CYS-tRNAs (cpd26668) in ModelSEED biochemistry

formula C28H35N11O21P3R, charge -2; SMILES *OP(=O)(O)OC[C@H]1O[C@@H](n2ccc(N)nc2=O)[C@H](O)[C@@H]1OP(=O)([O-])OC[C@H]1O[C@@H](n2ccc(N)nc2=O)[C@H](O)[C@@H]1OP(=O)([O-])OC[C@H]1O[C@@H](n2cnc3c(N)ncnc32)[C@H](O)[C@@H]1O

Synonyms: TRNA(CYS); a tRNACys

MetaCyc CYS-tRNAs

Formed in:
- H2O + Charged-CYS-tRNAs <=> L-Cysteine + CYS-tRNAs (rxn42371, EC 3.1.1.29)
- H2O + ATP + Charged-CYS-tRNAs + a [protein] C-terminal L-alanine <=> PPi + AMP + H+ + CYS-tRNAs + a [protein] C-terminal L-alaninyl-L-cysteine (rxn58931)
Consumed in:
- ATP + L-Cysteine + CYS-tRNAs <=> PPi + AMP + H+ + Charged-CYS-tRNAs (rxn19348, EC 6.1.1.16)
- ATP + phosphoserine + CYS-tRNAs <=> PPi + AMP + H+ + L-SEP-tRNACys (rxn21077, EC 6.1.1.27)
- ATP + L-Cysteine + CYS-tRNAs <=> PPi + AMP (rxn43736, EC 6.1.1.16)